Text mining of the figure suggests these Homo sapiens genes: ID2, ID1, MT-ND2, PTEN, PDK1, SHD, TSC1, TSC2, RHEB

Caption: Cooperation of 20HE, IS, and TOR signaling pathways in the regulation of fly larva growth and development. (A) The elements of signaling pathways recognized in D. melanogaster larvae and their putative homologs (highlighted in colored rectangles) represented on our C. costata custom microarray. The 20HE signaling cascade is in red, forkhead box O (FOXO) pathway components are in green, TOR pathway components are in yellow, and the serine-threonine kinase LKB1-activated pathway is shown in brown. White rectangles with gray font indicate elements not represented on our custom microarray. (B) Results of microarray transcriptional analysis in C. costata. Only results in which statistically significant up- or down-regulations of signaling pathway components were observed are shown (the numbers in each box are log2-transformed average FCs in expression). For more details, see and , Excel sheet: 20HE, IS, TOR.
Paper: Conceptual framework of the eco-physiological phases of insect diapause development justified by transcriptomic profiling. Vladimír Koštál, et al. Proc Natl Acad Sci U S A. 2017 Aug 8;114(32):8532-8537. PMC5559046, F3
Pathway figure: Cooperation of 20HE, IS, and TOR signaling pathways in the regulation of fly larva growth and development
